Pathway figure: Insulin-Like Growth Factor-1 Receptor Is Regulated by microRNA-133 during Skeletal Myogenesis
Paper: Insulin-Like Growth Factor-1 Receptor Is Regulated by microRNA-133 during Skeletal Myogenesis. Mian-Bo Huang, et al. PLoS One. 2011;6(12):e29173. PMC3240640, F5
Candidate Homo sapiens genes, from OCR of the figure and alias matching: PIK3CB, PIK3CD, PIK3CA, PIK3CG, IGF1R, IGF1, AKT2, PIK3R6, PIK3R5, PIK3R4, PIK3R3, AKT1, AKT3

Caption: miR-133 represses IGF-1R at the posttranscriptional level and negatively regulates the IGF-1R/PI3K/Akt signaling pathway, which is involved in skeletal muscle proliferation, differentiation and hypertrophy. Extracellular IGF-1 accelerates miR-133 expression via myogenin induction.
